Causal activity model. Organism: Saccharomyces cerevisiae S288C.

Other statements:
- CPX-1143 (located in nucleus) [curator inference: PMID 1458536]
- CPX-1636 (located in cytosol) [mutant phenotype: PMID 8232541]
- CPX-1678 (located in nucleus) [curator inference: PMID 32561742]
- CPX-1707 (located in cytosol) [author statement supported by traceable reference: PMID 205532]
- CPX-1719 (located in plasma membrane) [direct assay: PMID 17000877]
- CPX-1719 (located in trans-Golgi network) [direct assay: PMID 17000877]
- CPX-1738 (located in cytoplasm) [high throughput direct assay: PMID 14562095]
- CPX-1838 (located in cell surface) [curator inference: PMID 11278672]
- CPX-1839 (located in Golgi apparatus) [direct assay: PMID 8991513]
- CPX-1939 (located in Golgi apparatus) [direct assay: PMID 19843283]
- CPX-2946 (located in cytosol) [direct assay: PMID 12847084]
- CPX-2946 (located in endoplasmic reticulum) [direct assay: PMID 12847084]
- CPX-3088 (located in fungal-type vacuole membrane) [direct assay: PMID 19037259]
- CPX-3265 (located in ribosome) [curator inference: GO_REF:0000036]
- CPX-429 (located in cytosol) [high throughput direct assay: PMID 26928762]
- CPX-534 (located in cellular bud neck) [direct assay: PMID 25346786]
- CPX-537 (located in cytoplasm) [sequence similarity: PMID 10625697]
- CPX-537 (located in nucleus) [sequence similarity: PMID 10625697]
- CPX-554 (located in cytosol) [high throughput direct assay: PMID 11914276]
- CPX-571 (located in cytoplasm) [sequence similarity: PMID 10625697]
- CPX-571 (located in nucleus) [sequence similarity: PMID 10625697]
- CPX-572 (located in cytoplasm) [sequence similarity: PMID 10625697]
- CPX-572 (located in nucleus) [sequence similarity: PMID 10625697]
- CPX-573 (located in cytoplasm) [sequence similarity: PMID 10625697]
- CPX-573 (located in nucleus) [sequence similarity: PMID 10625697]
- CPX-574 (located in cytoplasm) [sequence similarity: PMID 10625697]
- CPX-574 (located in nucleus) [sequence similarity: PMID 10625697]
- CPX-656 (located in nucleus) [author statement supported by traceable reference: PMID 15647753]
- CPX-692 (located in nucleus) [curator inference: PMID 9121436]
- CPX-693 (located in nucleus) [curator inference: PMID 15118075]
- CPX-756 (located in cytoplasm) [author statement supported by traceable reference: PMID 16896351]
- CPX-756 (located in nucleus) [author statement supported by traceable reference: PMID 16896351]
- CPX-773 (part of 90S preribosome) [direct assay: PMID 17515605]
- CPX-776 (located in nucleus) [physical interaction: PMID 17452446]
- CPX-783 (located in cytosolic ribosome) [direct assay: PMID 14517307]
- CPX-8127 (located in nucleus) [curator inference: PMID 32817489]
- CPX-8171 (part of proteasome core complex) [direct assay: PMID 22930756]

Gene products: CPX-1143, CPX-1636, CPX-1678, CPX-1707, CPX-1719, CPX-1738, CPX-1838, CPX-1839, CPX-1939, CPX-2946, CPX-3088, CPX-3265, CPX-429, CPX-534, CPX-537, CPX-554, CPX-571, CPX-572, CPX-573, CPX-574, CPX-656, CPX-692, CPX-693, CPX-756, CPX-773, CPX-776, CPX-783, CPX-8127, CPX-8171

Model: CC for complexes